Synaptic transmission: lipid-protein interactions
Brain Cholesterol Metabolism and Its Defects: Linkage to Neurodegenerative Diseases and Synaptic Dysfunction. A. M. Petrov, et al. Acta Naturae. 2016 Jan-Mar;8(1):58-73. PMC4837572, Fig. 3

Synaptic transmission: lipid-protein interactions. The neurotransmitter is released from the synaptic vesicles upon fusion (exocytosis) with the presynaptic membrane at a specific site (termed active zone) in response to Ca2+ influx via potential-gated Ca-channels. The vesicle fusion is governed by proteins forming a SNARE complex (synaptobrevin, syntaxin, SNAP-25) and is dictated by numerous cholesterol-binding proteins (synaptotagmin, Munc-18, NCS-1) and signaling molecules (protein kinases, NADPH-oxidase/Nox). After fusion, the protein and lipid components of the vesicles undergo clathrin-mediated endocytosis. The vast majority of synaptic vesicles form the reserve pool, which maintains neurotransmission during prolonged synaptic activity. These vesicles are translocated into the active zone through an actin-and synapsin-dependent pathway. Glutamate released from the synaptic vesicles changes the Na+/Ca2+ conductivity of the postsynaptic membrane by activating AMPA/NMDA receptors. The surface expression of the postsynaptic receptors is dependent on the exo-and endocytotic trafficking of these receptors, which is regulated by small GTPase (Rab11) and protein kinase (Cdc42, GSK3β, phosphoinositol-3-kinase/PI-3-K). The receptor-dependent signaling is associated with many proteins (Src, ERC, Cav-1). As illustrated in Fig.2. Cholesterol molecules and its clusters are shown in black, phosphoinositol-4,5-biphosphates (PI-4,5-P2,) in red, and cholesterol/PI-4,5-P2-binding proteins. See text for a detailed explanation.

Candidate Homo sapiens genes, from OCR of the figure and alias matching: NCS1, MARCKS, CAV1, SRC, GSK3B, CDC42
